cavin1a (ZFIN:ZDB-GENE-091204-151)
Organism: Danio rerio
Type: Gene Ontology causal activity model

Annotated activities:
- cavin1a has structural constituent of muscle [mutant phenotype: PMID 26323694]